Proposed model for actinomycin D assembly (A) and 4-MHA precursor production (B) in S
Identification of the Actinomycin D Biosynthetic Pathway from Marine-Derived Streptomyces costaricanus SCSIO ZS0073. Mengchan Liu, et al. Mar Drugs. 2019 Apr;17(4):240. PMC6521150, Figure 2

Proposed model for actinomycin D assembly (A) and 4-MHA precursor production (B) in S. costaricanus SCSIO ZS0073. A: adenylation domain; C: condensation; PCP: peptidyl carrier protein; TE: thioesterase.

Automatic matches of the figure's words to Homo sapiens gene names (unchecked): C2, APP, C3, ASMT, C5, AN
